Organism: Homo sapiens
Source: CellChatDB v2

Ligand -> receptor pairs (+ joins subunits):
- LEP -> LEPR (secreted signaling; KEGG: hsa04080)

Ligand-side genes: LEP (Leptin)
Receptor genes: LEPR (Leptin receptor)

Signalling family: LEP signalling